C1b-C4a:*-*:C2b+O1a-C2b+O4a
KEGG reaction class RC00649 (atom-type changes at the reaction centre, the different atoms and the matched atoms)

Substrate-product pairs
* Retinal / Retinol
* (2E,6E)-Farnesol / 2-trans,6-trans-Farnesal
* Abscisic aldehyde / Abscisic alcohol
* 9-cis-Retinal / 9-cis-Retinol
* 11-cis-Retinol / 11-cis-Retinal
* (6E)-8-Oxogeranial / (6E)-8-Oxogeraniol
* Geranial / Geraniol
* 4-Coumaryl alcohol / 4-Hydroxycinnamyl aldehyde
* Caffeic aldehyde / Caffeyl alcohol
* 5-Hydroxyconiferaldehyde / 5-Hydroxyconiferyl alcohol
* cis-Citral / Nerol
* (6E)-8-Hydroxygeraniol / (6E)-8-Hydroxygeranial
* Cinnamaldehyde / Cinnamyl alcohol
* Sinapyl alcohol / Sinapoyl aldehyde
* Acrolein / Allyl alcohol
* Clavulanate-9-aldehyde / Clavulanic acid
* cis-3-Chloro-2-propene-1-ol / cis-3-Chloroallyl aldehyde
* trans-3-Chloro-2-propene-1-ol / trans-3-Chloroallyl aldehyde
* Coniferyl alcohol / Coniferyl aldehyde

Reactions
* Retinol + NAD+ <=> Retinal + NADH + H+ (R02124)
* (2E,6E)-Farnesol + NADP+ <=> 2-trans,6-trans-Farnesal + NADPH + H+ (R03264)
* Abscisic aldehyde <=> Abscisic alcohol (R06958)
* 9-cis-Retinol + NAD+ <=> 9-cis-Retinal + NADH + H+ (R08382)
* 2-trans,6-trans-Farnesal <=> (2E,6E)-Farnesol (R09848)
* 11-cis-Retinol + NADP+ <=> 11-cis-Retinal + NADPH + H+ (R08380)
* (6E)-8-Oxogeraniol + NADP+ <=> (6E)-8-Oxogeranial + NADPH + H+ (R09929)
* Geraniol + NADP+ <=> Geranial + NADPH + H+ (R03581)
* Retinol + NADP+ <=> Retinal + NADPH + H+ (R08379)
* (2E,6E)-Farnesol + NAD+ <=> 2-trans,6-trans-Farnesal + NADH + H+ (R10412)
* 4-Hydroxycinnamyl aldehyde + NADPH + H+ <=> 4-Coumaryl alcohol + NADP+ (R07437)
* 9-cis-Retinol + NADP+ <=> 9-cis-Retinal + NADPH + H+ (R08383)
* Caffeic aldehyde + NADPH + H+ <=> Caffeyl alcohol + NADP+ (R06571)
* 5-Hydroxyconiferaldehyde + NADPH + H+ <=> 5-Hydroxyconiferyl alcohol + NADP+ (R06570)
* Nerol + NADP+ <=> cis-Citral + NADPH + H+ (R08083)
* (6E)-8-Hydroxygeraniol + NADP+ <=> (6E)-8-Hydroxygeranial + NADPH + H+ (R09926)
* Cinnamaldehyde + NADPH + H+ <=> Cinnamyl alcohol + NADP+ (R03054)
* Sinapyl alcohol + NADP+ <=> Sinapoyl aldehyde + NADPH + H+ (R03918)
* 11-cis-Retinol + NAD+ <=> 11-cis-Retinal + NADH + H+ (R03048)
* Allyl alcohol + NADP+ <=> Acrolein + NADPH + H+ (R03572)
* Clavulanate-9-aldehyde + NADPH + H+ <=> Clavulanic acid + NADP+ (R05471)
* Geraniol + NAD+ <=> Geranial + NADH + H+ (R10308)
* (2E,6E)-Farnesol + Oxygen <=> 2-trans,6-trans-Farnesal + Hydrogen peroxide (R11381)
* cis-3-Chloro-2-propene-1-ol + NAD+ <=> cis-3-Chloroallyl aldehyde + NADH + H+ (R05234)
* trans-3-Chloro-2-propene-1-ol + NAD+ <=> trans-3-Chloroallyl aldehyde + NADH + H+ (R05233)
* Coniferyl alcohol + NADP+ <=> Coniferyl aldehyde + NADPH + H+ (R02593)

Pathways
* Clavulanic acid biosynthesis (rn00331)
* Chloroalkane and chloroalkene degradation (rn00625)
* Retinol metabolism (rn00830)
* Terpenoid backbone biosynthesis (rn00900)
* Carotenoid biosynthesis (rn00906)
* Pinene, camphor and geraniol degradation (rn00907)
* Sesquiterpenoid and triterpenoid biosynthesis (rn00909)
* Phenylpropanoid biosynthesis (rn00940)
* Insect hormone biosynthesis (rn00981)
* Metabolic pathways (rn01100)
* Biosynthesis of secondary metabolites (rn01110)
* Microbial metabolism in diverse environments (rn01120)
* Biosynthesis of cofactors (rn01240)

Orthologs
* alcohol dehydrogenase [EC:1.1.1.1] (K00001)
* 11-cis-retinol dehydrogenase / 3alpha-hydroxysteroid dehydrogenase [EC:1.1.1.315 1.1.1.-] (K00061)
* cinnamyl-alcohol dehydrogenase [EC:1.1.1.195] (K00083)
* S-(hydroxymethyl)glutathione dehydrogenase / alcohol dehydrogenase [EC:1.1.1.284 1.1.1.1] (K00121)
* acetaldehyde dehydrogenase / alcohol dehydrogenase [EC:1.2.1.10 1.1.1.1] (K04072)
* short-chain dehydrogenase/reductase 3 [EC:1.1.1.300] (K11146)
* dehydrogenase/reductase SDR family member 4 [EC:1.1.-.-] (K11147)
* dehydrogenase/reductase SDR family member 4-like protein 2 [EC:1.1.-.-] (K11148)
* retinol dehydrogenase / 3alpha-hydroxysteroid dehydrogenase [EC:1.1.1.-] (K11149)
* retinol dehydrogenase 8 [EC:1.1.1.-] (K11150)
* retinol dehydrogenase 10 [EC:1.1.1.-] (K11151)
* retinol dehydrogenase 11 [EC:1.1.1.300] (K11152)
* retinol dehydrogenase 12 [EC:1.1.1.300] (K11153)
* retinol dehydrogenase 16 [EC:1.1.1.-] (K11154)
* retinol dehydrogenase 13 [EC:1.1.1.300] (K11161)
* dehydrogenase/reductase SDR family member 7C [EC:1.1.1.105] (K11167)
* clavulanate-9-aldehyde reducatase (K12677)
* alcohol/geraniol dehydrogenase (NADP+) [EC:1.1.1.2 1.1.1.183] (K12957)
* 17beta-estradiol 17-dehydrogenase / all-trans-retinol dehydrogenase (NAD+) / 3alpha(17beta)-hydroxysteroid dehydrogenase (NAD+) [EC:1.1.1.62 1.1.1.105 1.1.1.239] (K13369)
* alcohol dehydrogenase 1/7 [EC:1.1.1.1] (K13951)
* alcohol dehydrogenase 6 [EC:1.1.1.1] (K13952)
* alcohol dehydrogenase, propanol-preferring [EC:1.1.1.1] (K13953)
* alcohol dehydrogenase [EC:1.1.1.1] (K13954)
* alcohol dehydrogenase 4 [EC:1.1.1.1] (K13980)
* all-trans-retinol dehydrogenase (NAD+) [EC:1.1.1.105] (K15734)
* NADP+-dependent farnesol dehydrogenase [EC:1.1.1.216] (K15890)
* NAD+-dependent farnesol dehydrogenase [EC:1.1.1.354] (K15891)
* geraniol dehydrogenase (NAD+) [EC:1.1.1.347] (K19653)
* cinnamyl-alcohol dehydrogenase [EC:1.1.1.195] (K22395)
